Reaction class: C5a-C8y:O5a+*-*+C8y:C2b+C8y-C8x+C8y; C6a-C8y:O6a+*-*+C8y:C2c+O6a-C8y+O1a
KEGG reaction class RC01306 (atom-type changes at the reaction centre, the different atoms and the matched atoms)

[Substrate-product pairs]
  2,3-Dihydroxy-4'-chlorobiphenyl / 2-Hydroxy-6-oxo-6-(4'-chlorophenyl)-hexa-2,4-dienoate
  2'-Aminobiphenyl-2,3-diol / 2-Hydroxy-6-oxo-(2'-aminophenyl)-hexa-2,4-dienoate
  2,2',3-Trihydroxybiphenyl / 2-Hydroxy-6-oxo-6-(2-hydroxyphenyl)-hexa-2,4-dienoate
  2,3-Dihydroxy-2'-carboxybiphenyl / 2-Hydroxy-6-oxo-6-(2-carboxyphenyl)-hexa-2,4-dienoate
  2,2',3-Trihydroxy-3'-methoxy-5,5'-dicarboxybiphenyl / 4-[2-(5-Carboxy-2-hydroxy-3-methoxyphenyl)-2-oxoethylidene]-2-hydroxy-2-pentenedioate
  2-Hydroxy-6-oxo-6-phenylhexa-2,4-dienoate / Biphenyl-2,3-diol

[Reactions]
  2,3-Dihydroxy-4'-chlorobiphenyl + Oxygen <=> 2-Hydroxy-6-oxo-6-(4'-chlorophenyl)-hexa-2,4-dienoate (R05245)
  2'-Aminobiphenyl-2,3-diol + Oxygen <=> 2-Hydroxy-6-oxo-(2'-aminophenyl)-hexa-2,4-dienoate (R05415)
  2,2',3-Trihydroxybiphenyl + Oxygen <=> 2-Hydroxy-6-oxo-6-(2-hydroxyphenyl)-hexa-2,4-dienoate (R05411)
  2,3-Dihydroxy-2'-carboxybiphenyl + Oxygen <=> 2-Hydroxy-6-oxo-6-(2-carboxyphenyl)-hexa-2,4-dienoate (R07801)
  2,2',3-Trihydroxy-3'-methoxy-5,5'-dicarboxybiphenyl + Oxygen <=> 4-[2-(5-Carboxy-2-hydroxy-3-methoxyphenyl)-2-oxoethylidene]-2-hydroxy-2-pentenedioate (R09276)
  Biphenyl-2,3-diol + Oxygen <=> 2-Hydroxy-6-oxo-6-phenylhexa-2,4-dienoate (R03462)

[Pathways]
  Dioxin degradation (rn00621)
  Polycyclic aromatic hydrocarbon degradation (rn00624)
  Aminobenzoate degradation (rn00627)
  Metabolic pathways (rn01100)
  Microbial metabolism in diverse environments (rn01120)
  Degradation of aromatic compounds (rn01220)

[Orthologs]
  biphenyl-2,3-diol 1,2-dioxygenase [EC:1.13.11.39] (K00462)
  2'-carboxy-2,3-dihydroxybiphenyl 1,2-dioxygenase large subunit (K14602)
  2'-carboxy-2,3-dihydroxybiphenyl 1,2-dioxygenase small subunit and ferredoxin fusion protein (K14603)
  OH-DDVA oxygenase (K15061)
  2,2',3-trihydroxybiphenyl dioxygenase [EC:1.13.11.-] (K15749)
  2'-aminobiphenyl-2,3-diol 1,2-dioxygenase, small subunit [EC:1.13.11.-] (K15754)
  2'-aminobiphenyl-2,3-diol 1,2-dioxygenase, large subunit [EC:1.13.11.-] (K15755)
